One subsystem of RECON1, a genome-scale metabolic model of Homo sapiens: 4 reactions and 4 genes.

reaction | equation | compartment | EC | gene rule | PMID
Pyrophasphatase (dephospho-CoA) | Dephospho-CoA + H2O -> AMP + 2 H+ + Pantetheine 4'-phosphate | cytosol | 3.6.1.9 | - | -
Phosphatase (pan4p) | H2O + Pantetheine 4'-phosphate -> Phosphate + Pantetheine | cytosol | 3.1.3.- | - | -
Hydrolase Class   RXN R02973 | H2O + Pantetheine -> Cysteamine + (R)-Pantothenate | cytosol | 3.5.1.92 | (VNN2 and VNN1 and VNN3P) or (VNN1 and VNN3P and VNN2) or (VNN2 and VNN3P and VNN1) or (VNN1 and VNN2 and VNN3P) or (VNN1 and VNN3P and VNN2) or (VNN3P and VNN1 and VNN2) | -
Lysosomal acid phosphorylase (CoA) | Coenzyme A + H2O -> Dephospho-CoA + Phosphate | lysosome | - | ACP2 | -

Genes: ACP2, VNN2, VNN1, VNN3P

Subsystem: CoA Catabolism